A KEGG ortholog group

Reactions catalysed:
  CoA + Apo-[acyl-carrier protein] <=> Adenosine 3',5'-bisphosphate + Acyl-carrier protein (R01625)

Pathways:
  Pantothenate and CoA biosynthesis (map00770)
  Metabolic pathways (map01100)

The ortholog described above: 4'-phosphopantetheinyl transferase
KEGG ortholog K06133
Symbol: LYS5, acpT
EC: 2.7.8.-

Genes in model organisms:
  Homo sapiens (human): AASDHPPT
  Mus musculus (house mouse): Aasdhppt
  Drosophila melanogaster (fruit fly): CG32099
  Caenorhabditis elegans (nematode): T04G9.4, T28H10.1
  Saccharomyces cerevisiae (budding yeast): LYS5
  Arabidopsis thaliana (thale cress): AT2G02765, AT3G11470
  Escherichia coli K-12 MG1655: acpT
  Rattus norvegicus (rat): Aasdhppt
  Danio rerio (zebrafish): aasdhppt
  Schizosaccharomyces pombe (fission yeast): lys7
  Oryza sativa japonica (Japanese rice): 4345046, 4349713, 4351429
  Synechocystis sp. PCC 6803: slr0495

Cross-references:
  COG: COG2091

References:
  Keszenman-Pereyra D et al. The npgA/ cfwA gene encodes a putative 4'-phosphopantetheinyl transferase which is essential for penicillin biosynthesis in Aspergillus nidulans. Curr Genet 43:186-90 (2003) doi:10.1007/s00294-003-0382-7
  Ehmann DE et al. Lysine biosynthesis in Saccharomyces cerevisiae: mechanism of alpha-aminoadipate reductase (Lys2) involves posttranslational phosphopantetheinylation by Lys5. Biochemistry 38:6171-7 (1999) doi:10.1021/bi9829940
  Praphanphoj V et al. Identification of the alpha-aminoadipic semialdehyde dehydrogenase-phosphopantetheinyl transferase gene, the human ortholog of the yeast LYS5 gene. Mol Genet Metab 72:336-42 (2001) doi:10.1006/mgme.2000.3138
